Glycan: (Gal)2 (GlcNAc)4 (LFuc)2 (Man)3
KEGG glycan G02764

[Properties]
- Mass: 1933.8
- Composition: (Gal)2 (GlcNAc)4 (LFuc)2 (Man)3

[Cross-references]
- CCSD
- GlyTouCan: G97109LT
- JCGGDB: JCGG-STR009724

[References]
- Tollefsen SE and Rosenblum JL. Role of terminal fucose residues in clearance of human glycosylated alpha-amylase. Am J Physiol 255:G374-81 (1988) PMID:3262312
